Text mining of the figure suggests these Homo sapiens genes: TFAM, BAX, BAK1, CGAS, ERAL1, MAVS, STING1, TBK1, RELA, IRF3, IRF7, PANX1, RELB, TLR9, AGER, CD1D, IFNB1, TNF, IL1B, P2RX7, APC

Caption: Various mitochondrial components and products that are released as a consequence of mitochondrial dysfunction (and potentially cell death) drive inflammatory responses upon accumulation in the cytosol or the extracellular environment. Mitochondrial DNA (mtDNA), which can exit mitochondria via BCL-2-associated X, apoptosis regulator (BAX) and BCL-2 antagonist/killer 1 (BAK1) pores or via the permeability transition pore complex (PTPC), is a potent activator of cyclic GMP–AMP synthase (cGAS), resulting in stimulator of interferon response cGAMP interactor 1 (STING1) signalling and consequent synthesis of cytokines such as interferon-β1 (IFNβ1), IL-6 and tumour necrosis factor (TNF). Cytosolic mitochondrial RNA (mtRNA) has similar effects, although they depend on retinoic acid-inducible gene I protein (RIG-I), melanoma differentiation-associated protein 5 (MDA5) and mitochondrial antiviral signalling protein (MAVS). This pathway is promoted by the BAX–BAK1-dependent release of Era-like 12S mitochondrial rRNA chaperone 1 (ERAL1), which favours MAVS stabilization at the mitochondrial surface. Moreover, upon release from dysfunctional mitochondria, both mtDNA and reactive oxygen species (ROS) can drive IL-1β and IL-18 secretion as a consequence of inflammasome signalling. Electron transport chain (ETC) functions also seem to affect inflammasome activation independently of ROS as they preserve intracellular ATP availability through phosphocreatine (PCr). ATP can be released by dying cells through lysosomal secretion and pannexin 1 (PANX1) channels, mediating both chemotactic and immunostimulatory effects on antigen-presenting cells (APCs) by binding to the purinergic receptors P2RX7 and P2RY2. Upon BAX–BAK1 oligomerization during apoptosis, diablo IAP-binding mitochondrial protein (DIABLO; best known as SMAC) release not only favours caspase activation (not shown) but also rewires NF-κB signalling from canonical to non-canonical programmes. Along similar lines, mtDNA (be it naked or complexed with the mitochondrial transcription factor TFAM) and N-formyl peptides (other mitochondrial components), which accumulate in the extracellular milieu upon regulated cell death, cause neutrophil activation via Toll-like receptor 9 (TLR9) or advanced glycosylation end product-specific receptor (AGER) and formyl peptide receptor 1 (FPR1), respectively. Finally, extracellular cardiolipin (which is normally restricted to the inner mitochondrial membrane) can be presented by dendritic cells (DCs) on the MHC class I-like molecule CD1d, resulting in the activation of γδ T cells. DAMP, damage-associated molecular pattern; ER, endoplasmic reticulum; IKK, IκB kinase; IRF, interferon regulatory factor; NIK (official name MAP3K14), mitogen-activated protein kinase kinase kinase 14; TBK1, TANK-binding kinase 1; TCR, T cell receptor.
Paper: Mitochondrial control of inflammation. Saverio Marchi, et al. Nat Rev Immunol. 2023;23(3):159-173. PMC9310369, F1
Pathway figure: Main mechanisms of mitochondrial DAMP signalling
